Candidate Homo sapiens genes, from OCR of the figure and alias matching: MT-ND4, MT-ATP8, MT-ATP6, MT-ND4L, MT-ND1, AGPAT2, DGKQ, PLA2G15

Caption: Pathway integration and correlation analysis of DLs, DMs, and DEGs for chicken muscle between CRS and FRS
Paper: Integrated multi-omics analysis reveals the effects of cage and floor rearing systems on meat quality in Chengkou Mountain chickens. Xin Zhang, et al. Poult Sci. 2026 Jan;105(1). PMC12752524, F5
Pathway figure: Integrated multi-omics analysis reveals the effects of cage and floor rearing systems on meat quality in Chengkou Mountain chickens
